MNXR120707: reaction in the MetaNetX namespace

Reaction: trans,trans-2,4-dihydroxy-5-methyl-6-oxo-2,4-hexadienoic acid = 4-hydroxy-2-keto-5-methyl-6-oxo-3-hexenoate + 2 H(+)
Mass and charge balanced.
Compounds:
- trans,trans-2,4-dihydroxy-5-methyl-6-oxo-2,4-hexadienoic acid (MNXM1107604; chebi:169981), C7H8O5, charge 0, SMILES C/C(C=O)=C(O)/C=C(/O)C(=O)O
- 4-hydroxy-2-keto-5-methyl-6-oxo-3-hexenoate (MNXM164298; metacycM:CPD-9159), C7H6O5, charge -2, SMILES CC(C=O)/C([O-])=C\C(=O)C(=O)[O-]
- H(+) (MNXM1; mnx:PROTON), H, charge 1, SMILES [H+]
EC numbers: 5.3.2; 5.3.2.-

The same reaction in each source database:
- MetaCyc RXN-17165: 2,4-dihydroxy-5-methyl-6-oxohexa-2,4-dienoate => 4-hydroxy-2-keto-5-methyl-6-oxo-3-hexenoate + H+
- ModelSEED rxn45040: cis,cis-2,4-Dihydroxy-5-methyl-6-oxo-2,4-hexadienoate = 4-hydroxy-2-keto-5-methyl-6-oxo-3-hexenoate
